Fluprednidene (INN)
KEGG drug D07201

[Properties]
  Formula: C22H27FO5
  Exact mass: 390.1843
  Mol weight: 390.4452

[Efficacy]
  Anti-inflammatory, Glucocorticoid receptor agonist

[Targets]
  NR3C1 (GR)

[Pathways of the targets]
  Neuroactive ligand-receptor interaction (hsa04080)

[Class]
  Anti-inflammatory
  DG01955  Corticosteroid
  DG02068  Glucocorticoid

[Classification]
  Anatomical Therapeutic Chemical (ATC) classification > D DERMATOLOGICALS > D07 CORTICOSTEROIDS, DERMATOLOGICAL PREPARATIONS > D07A CORTICOSTEROIDS, PLAIN > D07AB Corticosteroids, moderately potent (group II) > D07AB07 Fluprednidene
  Anatomical Therapeutic Chemical (ATC) classification > D DERMATOLOGICALS > D07 CORTICOSTEROIDS, DERMATOLOGICAL PREPARATIONS > D07X CORTICOSTEROIDS, OTHER COMBINATIONS > D07XB Corticosteroids, moderately potent, other combinations > D07XB03 Fluprednidene
  Drug groups > Anti-inflammatory > DG01955  Corticosteroid > DG02068  Glucocorticoid > DG00414  Fluprednidene
  Target-based classification of drugs > Nuclear receptors > Estrogen like receptors > 3-Ketosteroid receptor > NR3C1 (GR)

[Comment]
  ATC code: D07AB07 D07XB03
  Chemical structure group: DG00414

[Cross-references]
  CAS: 2193-87-5
  PubChem: 51091539
  LigandBox: D07201
  NIKKAJI: J7.355E
